Organism: Escherichia coli K-12 MG1655
Source: RegulonDB 14.5
Location: 4314344-4325165, reverse strand
Promoter sequences: the transcription start is the capital letter

Genes in order:
1. phnC (b4106): phosphonate/phosphate ABC transporter ATP binding subunit
2. phnD (b4105): phosphonate/phosphate ABC transporter periplasmic binding protein
3. phnE1 (b4583): phosphonate/phosphate ABC transporter membrane subunit PhnE1
4. phnF (b4102): putative transcriptional regulator PhnF
5. phnG (b4101): carbon-phosphorus lyase core complex subunit PhnG
6. phnH (b4100): carbon-phosphorus lyase core complex subunit PhnH
7. phnI (b4099): carbon-phosphorus lyase core complex subunit PhnI
8. phnJ (b4098): carbon-phosphorus lyase core complex subunit PhnJ
9. phnK (b4097): carbon-phosphorus lyase ATP-binding protein PhnK
10. phnL (b4096): carbon-phosphorus lyase ATP-binding protein PhnL
11. phnM (b4095): RPnTP hydrolase
12. phnN (b4094): ribose 1,5-bisphosphate phosphokinase
13. phnO (b4093): aminoalkylphosphonate N-acetyltransferase
14. phnP (b4092): 5-phospho-α-D-ribosyl 1,2-cyclic phosphate phosphodiesterase

Transcription units:
- phnL, phnM, phnN, phnO, phnP, from promoter phnLp. Unrated evidence.
- phnC, phnD, phnE1, phnF, phnG, phnH, phnI, phnJ, phnK, phnL, phnM, phnN, phnO, phnP, from promoter phnCp (sigma70), start -41 from phnC, sequence atcgaattcccgttaactcttcatctgttagtcacttttaattaaccaaatcgtcacaatAatccgccacgatggagccac; activated by PhoB-phosphorylated. Unrated evidence, PMID 1335942, 1846145, 8388873, 23274360.

Operon: phnCDEEFGHIJKLMNOP
